Uridine Monophosphate
Rattus norvegicus, Comparative Toxicogenomics Database, MeSH D014542

Effects on cell and tissue processes:
- [methylmercuric chloride affects pyrimidine nucleotide metabolic process] which results in increased abundance of Uridine Monophosphate, in Feces (PMID 31918252)
